Butonate (USAN/INN)
KEGG drug D03194

Properties
* Formula: C8H14Cl3O5P
* Exact mass: 325.9644
* Mol weight: 327.5265

Efficacy
* Anthelmintic

Comment
* Organophosphorous compound
* Same as: C18967

Cross-references
* CAS: 126-22-7
* PubChem: 17397348
* ChEBI: 82106
* LigandBox: D03194
* NIKKAJI: J5.551D
